A KEGG ortholog group

Pathways:
* IgSF CAM signaling (map04517)

Diseases:
* Fraser syndrome (H00687)

Functional classification:
* KEGG Orthology (KO) > Brite Hierarchies > Protein families: genetic information processing > Membrane trafficking
* Membrane trafficking > Protein recycling > Others > Glutamate receptor-interacting proteins (GRIPs)

The ortholog described above: glutamate receptor-interacting protein
KEGG ortholog K20251
Symbol: GRIP

Genes in model organisms:
* Homo sapiens (human): GRIP1, GRIP2
* Mus musculus (house mouse): Grip2, Grip1
* Drosophila melanogaster (fruit fly): Grip
* Rattus norvegicus (rat): Grip2, Grip1
* Danio rerio (zebrafish): grip1, grip2b, grip2a

Cross-references:
* GO: 0050681 0035259

References:
* Bruckner K et al. EphrinB ligands recruit GRIP family PDZ adaptor proteins into raft membrane microdomains. Neuron 22:511-24 (1999) doi:10.1016/S0896-6273(00)80706-0
